Relations of Homo sapiens TLCD3A in Comparative Toxicogenomics Database, through Pathway Commons

TLCD3A is affected by 17beta-estradiol [PMID 31614463]; 2-methylcholine [PMID 21179406]; 8-Br-cAMP [PMID 22079614]; N(alpha)-methyl-L-tryptophan [PMID 31054353]; Resveratrol [PMID 19167446]; S-(1,2-dichlorovinyl)-L-cysteine [PMID 35811015]; aflatoxin B1 [PMID 20106945, 22100608]; aristolochic acid A [PMID 33212167]; benzo[a]pyrene [PMID 27901495, 32234424]; calcitriol [PMID 16002434]; coumestrol [PMID 19167446]; cyclosporin A [PMID 20106945]; doxorubicin [PMID 29803840]; ethyl methanesulfonate [PMID 23649840]; lipopolysaccharide [PMID 35811015]; methyl methanesulfonate [PMID 23649840]; paracetamol [PMID 26690555]; sodium arsenite [PMID 29301061]; sunitinib [PMID 31533062]; temozolomide [PMID 31758290]; urethane [PMID 28818685]; valproic acid [PMID 23179753, 25979313, 28001369, 29154799]; vorinostat [PMID 27188386]; zoledronic acid [PMID 20977926].